METTL1-WUHO tRNA (guanine-N(7)-)-methyltransferase complex
Organism: Drosophila melanogaster
Complex Portal accession: CPX-26424

7-Methyltransferase that modifies guanosine-46 in the variable loop of certain tRNAs that contain the 5'-RAGGU-3' motif. m7G46 makes triple-base interactions with cytosine-13 and guanosine-22. The tertiary interactions increase the thermal stability of the tRNAs and thus modulates steady-state tRNA levels. The complex is equired for the formation of elongated spermatids.

Gene Ontology: tRNA (guanine(46)-N7)-methyltransferase activity (GO:0008176); tRNA (m7G46) methyltransferase complex (GO:0106143); tRNA binding (GO:0000049)

Components:
S-adenosyl-L-methionine zwitterion (CHEBI:59789)
CG4045 (tRNA (guanine-N(7)-)-methyltransferase, UniProt O77263)
wuho (tRNA (guanine-N(7)-)-methyltransferase non-catalytic subunit wuho, UniProt Q9W415)

EC: 2.1.1.33
Rhea reactions: RHEA:42708
Evidence: physical interaction evidence used in manual assertion (ECO:0000353); intact:EBI-61268283
References: PMID 39317727